Pathway figure: Protective role of the insulin-Akt2/ATP7A/superoxide dismutase 3 (SOD3) pathway against diabetes mellitus (DM)-induced endothelial dysfunction
Paper: Copper transporters and copper chaperones: roles in cardiovascular physiology and disease. Tohru Fukai, et al. Am J Physiol Cell Physiol. 2018 Aug 1;315(2):C186-C201. PMC6139499, F3

Caption: Protective role of the insulin-Akt2/ATP7A/superoxide dismutase 3 (SOD3) pathway against diabetes mellitus (DM)-induced endothelial dysfunction. Decreased ATP7A expression in diabetic vessels with either hypoinsulinemia (type1 DM) or selective impairment of insulin/Akt signaling (type 2 DM) contributes to decreased SOD3 activity, resulting in increased O2·− production and endothelial dysfunction. Mechanistically, insulin increases Akt2 binding to ATP7A to induce ATP7A phosphorylation, which may increase ATP7A protein expression via preventing proteasomal degradation as well as ATP7A translocation to the plasma membrane, which contributes to full activation of SOD3 in vascular smooth muscle cells (VSMCs) and preserves endothelial function. ECs, endothelial cells; TGN, trans-Golgi network.
